Regulon: HexR regulon
Organism: Chromobacterium violaceum ATCC 12472
Source: RegPrecise 3
Regulator type: Transcription factor
Regulation mode: repressor (activator)
Size: 9 genes in 3 operons
Method: comparative genomics reconstruction; positions are relative to the first gene's start codon
Biological process: Central carbohydrate metabolism
Effector: 2-keto-3-deoxy-6-phosphogluconate
Regulator family: RpiR
Regulator locus tag: CV0148
Regulog: HexR - Various betaproteobacteria

Regulated operons:
- edd-eda. Sites: ATGTAGTTATATTACCA at -228 (score 4.8); GTGTAGTAAAACTACTA at -48 (score 5.9). Genes: edd (CV0144): Phosphogluconate dehydratase (EC 4.2.1.12); eda (CV0143): 2-dehydro-3-deoxyphosphogluconate aldolase (EC 4.1.2.14).
- ptsHI-ptsG. Site: ATGTAGTTTAACTACAA at -213 (score 5.6). Genes: ptsHI (CV0980): PTS system, glucose-specific IIA component (EC 2.7.1.69) / Phosphocarrier protein of PTS system / Phosphoenolpyruvate-protein phosphotransferase of PTS system (EC 2.7.3.9); ptsG (CV0979): PTS system, glucose-specific IIB component (EC 2.7.1.69) / PTS system, glucose-specific IIC component (EC 2.7.1.69).
- zwf-pgl-glk-hexR-pgi. Sites: TAGTAGTTTTACTACAC at -227 (score 5.9); TGGTAATATAACTACAT at -47 (score 4.8). Genes: zwf (CV0145): Glucose-6-phosphate 1-dehydrogenase (EC 1.1.1.49); pgl (CV0146): 6-phosphogluconolactonase (EC 3.1.1.31), eukaryotic type; glk (CV0147): Glucokinase (EC 2.7.1.2); hexR (CV0148): Central carbohydrate metabolism transcription regulator HexR, RpiR family; pgi (CV0149): Glucose-6-phosphate isomerase (EC 5.3.1.9).
